gibberellin inactivation III (epoxidation)

Source: MetaCyc pathway diagram

Processes:
1. H+ + gibberellin A9 + NAD(P)H + O2 => H2O + NAD(P)+ + 16α, 17-epoxy gibberellin A9
   catalysed by: gibberellin 16α, 17-epoxidase [endoplasmic reticulum membrane]
2. 16α, 17-epoxy gibberellin A9 => 16, 17-dihydro-16α, 17-dihydroxy gibberellin A9
3. O2 + NAD(P)H + H+ + gibberellin A4 => NAD(P)+ + 16α,17-epoxy gibberellin A4 + H2O
   catalysed by: gibberellin 16α, 17-epoxidase [endoplasmic reticulum membrane]
4. 16α,17-epoxy gibberellin A4 => 16,17-dihydro-16α,17-dihydroxy gibberellin A4
5. H+ + gibberellin A12 + NAD(P)H + O2 => H2O + NAD(P)+ + 16α, 17-epoxy gibberellin A12
   catalysed by: gibberellin 16α, 17-epoxidase [endoplasmic reticulum membrane]
6. 16α, 17-epoxy gibberellin A12 => 16,17-dihydro-16α,17-dihydroxy gibberellin A12

Identifier: PWY-6494
